Gvin1: innate immunity interactions
Curated in InnateDB. Organism: Mus musculus.

- Gvin1 interacts with Cebpd (physical association; Gvin1 dna). chromatin immunoprecipitation array, macrophage, bone marrow, PMID 19270711